orteronel
organism not stated, Comparative Toxicogenomics Database, MeSH C571806

Orteronel results in decreased activity of protein:
- CYP17A1 (PMID 21092758)
